EC 6.3.3.4: (carboxyethyl)arginine beta-lactam-synthase

Other names: beta-lactam synthetase
Class: Ligases (EC 6.-.-.-) > Forming carbon-nitrogen bonds (EC 6.3.-.-) > Cyclo-ligases (EC 6.3.3.-)
Reaction catalysed:
- N(2)-(2-carboxyethyl)-L-arginine + ATP = deoxyamidinoproclavaminate + AMP + diphosphate + H(+)
Rhea reactions: N(2)-(2-carboxyethyl)-L-arginine + ATP = deoxyamidinoproclavaminate + AMP + diphosphate + H(+) (RHEA:23620)
Comments:
- Forms part of the pathway for the biosythesis of the beta-lactamase inhibitor clavulanate in Streptomyces clavuligerus.
- It has been proposed that L-N(2)-(2-carboxyethyl)arginine is first converted into an acyl-AMP by reaction with ATP and loss of diphosphate, and that the beta-lactam ring is then formed by the intramolecular attack of the beta-nitrogen on the activated carboxy group.
Cofactors recorded on its proteins: Mg(2+) (1)
Pathways recorded on its proteins:
- Antibiotic biosynthesis; clavulanate biosynthesis; clavulanate from D-glyceraldehyde 3-phosphate and L-arginine (1)

Swiss-Prot proteins (1 in 1 organisms):
- Streptomyces clavuligerus: bls (P0DJQ7)
